# receptor
Organism: Homo sapiens
Source: CellPhoneDB, functional category of intercellular communication

Members (564):
1. ACKR1, ACKR2, ACKR3, ACKR4, ACVR1, ACVR1B, ACVR1C, ACVR2A, ACVR2B, ACVRL1, ADCYAP1R1, ADGRA2, ADGRB1, ADGRB2, ADGRB3, ADGRE2, ADGRE5, ADGRG1, ADGRG6, ADGRL1, ADGRL2, ADGRL3, ADIPOR1, ADIPOR2, ADORA1, ADORA2A, ADORA2B, ADORA3, ADRA1A, ADRA1B, ADRA1D, ADRA2A, ADRA2B, ADRA2C, ADRB1, ADRB2, ADRB3, AGTR1, AGTR2, ALK, AMHR2, APLNR, APOBR, ATP6AP2, AVPR1A, AVPR1B, AVPR2, AXL, BDKRB1, BDKRB2
2. BMPR1A, BMPR1B, BMPR2, BTLA, C3AR1, C5AR1, C5AR2, CALCR, CALCRL, CCKAR, CCKBR, CCR1, CCR10, CCR2, CCR3, CCR4, CCR5, CCR6, CCR7, CCR8, CCR9, CCRL2, CD160, CD2, CD200R1, CD209, CD22, CD226, CD244, CD27, CD36, CD38, CD40, CD44, CD46, CD47, CD55, CD74, CD80, CD86, CD8A, CD8B, CD93, CD96, CELSR3, CHRM1, CHRM2, CHRM3, CHRM4, CHRM5
3. CHRNA1, CHRNA2, CHRNA3, CHRNA4, CHRNA5, CHRNA6, CHRNA7, CHRNB1, CHRNB2, CHRNB3, CHRNB4, CHRND, CHRNE, CHRNG, CLEC2A, CLEC2B, CLEC2D, CLEC4M, CMKLR1, CMKLR2, CNR1, CNR2, CNTFR, CR2, CRHR1, CRHR2, CRLF2, CSF1R, CSF2RA, CSF2RB, CSF3R, CUBN, CX3CR1, CXCL16, CXCR1, CXCR2, CXCR3, CXCR4, CXCR5, CXCR6, CYSLTR1, CYSLTR2, DAG1, DCC, DPP4, DRD1, DRD2, DRD3, DRD4, DRD5
4. EDNRA, EDNRB, EGFR, EPHA1, EPHA2, EPHA3, EPHA4, EPHA5, EPHA7, EPHA8, EPHB1, EPHB2, EPHB3, EPHB4, EPHB6, EPOR, ERBB2, ERBB3, ERBB4, F2R, F2RL2, F2RL3, FAS, FCER2, FCGRT, FGFR1, FGFR2, FGFR3, FGFR4, FLT1, FLT3, FLT4, FPR1, FPR2, FPR3, FSHR, FZD1, FZD10, FZD2, FZD3, FZD4, FZD5, FZD6, FZD7, FZD8, FZD9, GABBR1, GABBR2, GABRA1, GABRA2
5. GABRA3, GABRA4, GABRA5, GABRA6, GABRB2, GABRB3, GABRD, GABRE, GABRG2, GABRQ, GALR1, GALR2, GALR3, GCGR, GFRA1, GFRA2, GFRA3, GFRA4, GHR, GHRHR, GHSR, GIPR, GLP1R, GLP2R, GLRA1, GLRA2, GLRB, GNRHR, GNRHR2, GPER1, GPR143, GPR15, GPR151, GPR17, GPR37, GPR37L1, GPR39, GPR55, GPR75, GRIA1, GRIA2, GRIA3, GRIA4, GRID2, GRIK1, GRIK2, GRIK3, GRIK4, GRIK5, GRIN1
6. GRIN2A, GRIN2B, GRIN2C, GRIN2D, GRM1, GRM2, GRM3, GRM4, GRM5, GRM6, GRM7, GRM8, GRPR, HAVCR2, HCRTR1, HCRTR2, HRH1, HRH2, HRH3, HRH4, HTR1A, HTR1B, HTR1D, HTR1E, HTR1F, HTR2A, HTR2B, HTR2C, HTR3A, HTR3B, HTR3C, HTR3D, HTR3E, HTR4, HTR5A, HTR6, HTR7, ICOS, IFNAR1, IFNAR2, IFNGR1, IFNGR2, IFNLR1, IGF1R, IGF2R, IGFLR1, IL10RA, IL10RB, IL11RA, IL12RB1
7. IL12RB2, IL13RA1, IL13RA2, IL15RA, IL17RA, IL17RB, IL17RC, IL17RE, IL18R1, IL18RAP, IL1R1, IL1R2, IL1RAP, IL1RAPL1, IL1RL1, IL1RL2, IL20RA, IL20RB, IL21R, IL22RA1, IL23R, IL27RA, IL2RA, IL2RB, IL2RG, IL3RA, IL4R, IL5RA, IL6R, IL6ST, IL7R, IL9R, INSR, ITGA1, ITGA10, ITGA11, ITGA2, ITGA2B, ITGA3, ITGA4, ITGA5, ITGA6, ITGA7, ITGA8, ITGA9, ITGAD, ITGAE, ITGAL, ITGAM, ITGAV
8. ITGAX, ITGB1, ITGB2, ITGB3, ITGB4, ITGB5, ITGB6, ITGB7, ITGB8, JAML, KDR, KIR2DL1, KIR2DL3, KIR2DL5A, KIR3DL1, KIR3DL2, KIR3DS1, KISS1R, KIT, KLRB1, KLRC1, KLRC2, KLRC3, KLRD1, KLRF1, KLRF2, KLRG1, KLRK1, LAIR1, LEPR, LGR4, LGR5, LGR6, LHCGR, LIFR, LILRA4, LILRB1, LILRB2, LILRB4, LPAR1, LPAR2, LPAR3, LRP4, LRP5, LRP6, LRP8, LTB4R, LTB4R2, LTBR, MC1R
9. MC2R, MC3R, MC4R, MC5R, MCHR1, MCHR2, MERTK, MET, MLNR, MPL, MRC1, MST1R, MTNR1A, MTNR1B, MUSK, NCR3, NECTIN1, NECTIN2, NECTIN4, NGFR, NMBR, NMUR1, NMUR2, NOTCH1, NOTCH2, NOTCH3, NOTCH4, NPBWR1, NPBWR2, NPFFR1, NPFFR2, NPR1, NPSR1, NPY1R, NPY2R, NPY4R, NPY5R, NRG1, NRP1, NRP2, NTRK1, NTRK2, NTRK3, NTSR1, NTSR2, OLR1, OPRD1, OPRK1, OPRL1, OPRM1
10. OSMR, OXER1, OXTR, PDCD1, PDCD1LG2, PDGFRA, PDGFRB, PECAM1, PIGR, PILRA, PLAUR, PLXNA3, PLXNA4, PLXNB1, PLXNB2, PLXNB3, PLXNC1, PLXND1, PRLHR, PRLR, PROKR1, PROKR2, PTGDR, PTGDR2, PTGER1, PTGER2, PTGER3, PTGER4, PTGFR, PTGIR, PTH1R, PTH2R, PTPRD, PTPRF, PTPRS, PVR, QRFPR, RAMP1, RAMP2, RAMP3, ROBO1, ROBO2, ROBO3, ROR1, ROR2, RTN4R, RXFP1, RXFP2, RXFP3, RXFP4
11. RYK, S1PR2, SCARA5, SCTR, SEMA4C, SEMA4D, SIRPA, SIRPB1, SLC22A17, SSTR1, SSTR2, SSTR3, SSTR4, SSTR5, STRA6, SUSD2, TAAR1, TACR1, TACR2, TACR3, TBXA2R, TEK, TFR2, TFRC, TGFBR1, TGFBR2, TGFBR3, THBD, TLR8, TMEM219, TNFRSF10A, TNFRSF10B, TNFRSF10C, TNFRSF10D, TNFRSF11A, TNFRSF12A, TNFRSF13B, TNFRSF13C, TNFRSF14, TNFRSF17, TNFRSF18, TNFRSF1A, TNFRSF1B, TNFRSF21, TNFRSF25, TNFRSF4, TNFRSF8, TNFRSF9, TREM2, TREML2
12. TRHR, TSHR, TYRO3, ULBP1, UNC5A, UNC5B, UNC5C, UNC5D, UTS2R, VIPR1, VIPR2, VLDLR, VSIR, XCR1